Arachidonic acid (AA) metabolism involved in the pathogenic mechanisms of nonsteroidal anti-inflammatory drug (NSAID) hypersensitivity
What we know about nonsteroidal anti-inflammatory drug hypersensitivity. Duy Le Pham, et al. Korean J Intern Med. 2016 May;31(3):417-432. PMC4855107, Figure 1

Arachidonic acid (AA) metabolism involved in the pathogenic mechanisms of nonsteroidal anti-inflammatory drug (NSAID) hypersensitivity. AA can be metabolized by either the cyclooxygenase (COX) pathway or 5-lipoxygenase (5-LOX) pathway []. Inhibition of COX enzymes by NSAIDs shifts the conversion of AA to the 5-LOX pathway, leading to decreased production of prostaglandins (PGs) and increased production of cysteinyl leukotrienes (LTs). Lipoxin (LX) A4/B4 are synthesized either from LTA4 or from 15S-hydroxyeicosatetraenoic acid (15(S)-HETE). In addition, aspirin acetylates COX-2, transforming AA to 15(R)-HETE and then to 15-epi-LX by 5-LOX []. In NSAID-exacerbated respiratory disease patients, the production of LX and 15-epi-LX, which have anti-inflammatory effects, could be decreased, possibly due to the excessive usage of AA for LT synthesis. FLAP, 5-lipoxygenase-activating protein.

Candidate Homo sapiens genes, from OCR of the figure and alias matching: MT-CO1, PGF, PGD, LTA, LTB
